Organism: Arabidopsis thaliana
Assembly: Heterotetramer

Components:
jasmonates (CHEBI:24937), 1 copy
zinc(2+) (CHEBI:29105), 3 copies
COI1 (Coronatine-insensitive protein 1, UniProt O04197), 1 copy
CUL1 (Cullin-1, UniProt Q94AH6), 1 copy
ASK7 (SKP1-like protein 7, UniProt Q9LSY0), 1 copy
RBX1B (RING-box protein 1b, UniProt Q9M2B0), 1 copy

EC: 2.3.2.27
Evidence: biological system reconstruction evidence based on inference from background scientific knowledge used in manual assertion (ECO:0005547)
References: PMID 21554755, PMID 20927106

Complex: SCF(COI1) ubiquitin ligase complex, variant CUL1-RBX1B-ASK7
Complex Portal accession: CPX-1455
Also called: Cullin-Really Interesting New Gene E3 Ligase 1; Cullin-RING E3 ubiquitin ligase 1; SCF-COI1 ubiquitin-ligase complex; CRL1 complex; Cullin-RING Ligase 1 complex; Cullin-RING ubiquitin Ligase 1 complex

SCF(COI1) is a member of the SCF (Skp1-Cullin-F-box) E3 ubiquitin ligase family, which catalyse the last step of ubiquitination cascade, promoting transfer of ubiquitin from an E2 enzyme to form a covalent bond with a substrate lysine. It perceives jasmonate signal and degrades Jasmonate ZIM Domain (JAZ) proteins, which repress the transcription factor MYC2 (Q39204) that binds to cis-acting elements of jasmonate response genes.

Properties: CUL1 is rigid and elongated and functions as a scaffold in the complex. ASK7 binds to the N-terminal Cullin repeat region 1 of CUL1 (CR1) and acts as an adapter recruiting the F-box protein COI1 which binds jasmonate and the substrate JAZ proteins. RBX1B binds to the C-terminal cullin-homology domain of CUL1 (CH) and recruits the E2 enzyme. N-terminal tri-helical F-box motif of COI1 binds to ASK7 via its C-terminal horseshoe-shaped solenoid domain formed by 18 tandem leucine-rich repeats (LRR). The top surface of the COI1 LRR domain has three long intra-repeat loops (loop-2, loop-12 and loop-14) that are involved in hormone and polypeptide substrate binding. The short Glu200-Val220 sequence of JAZ family protein TIFY10A (Q9LMA8) functions as the JAZ1 degron. Inositol pentakisphosphate functions as a cofactor of COI1 and potentiates jasmonate perception by the complex.

Gene Ontology: SCF ubiquitin ligase complex (GO:0019005); jasmonic acid mediated signaling pathway (GO:0009867); response to jasmonic acid (GO:0009753)